Zhx2 (MGI:MGI:2683087)
GO-CAM causal activity model. Organism: Mus musculus.

Annotated activities:
- Zhx2 acts causally upstream of or within negative regulation of transcription by RNA polymerase II (input Afp) [mutant phenotype: PMID 10673330]
- Zhx2 acts causally upstream of or within mRNA catabolic process [direct assay: PMID 1370712]
- Zhx2 acts causally upstream of or within regulation of transcription by RNA polymerase II (input Afp) [mutant phenotype: PMID 7523852]
- Zhx2 acts causally upstream of or within somatic stem cell population maintenance (occurs in cerebral cortex; acts on population of neuroblast (sensu Vertebrata)) [direct assay: PMID 19515908]
- Zhx2 acts causally upstream of or within negative regulation of transcription by RNA polymerase II (occurs in neuroblast (sensu Vertebrata)) [direct assay: PMID 19515908]
- Zhx2 acts causally upstream of or within negative regulation of neuron differentiation (occurs in cerebral cortex) [direct assay: PMID 19515908]
- Zhx2 has protein binding; input Efnb1 [physical interaction: PMID 19515908]
- Zhx2 has protein binding; input Zhx3 [physical interaction: PMID 14659886]
- Zhx2 has protein binding; input Hras [physical interaction: PMID 8939998]
Other statements:
- Zhx2 (located in nucleus) [direct assay: PMID 19515908]